Pathway: 1,6-anhydro-N-acetylmuramate degradation
Organism: Escherichia coli O7:K1 (strain IAI39 / ExPEC)

Class: Amino-sugar metabolism

Member: Anhydro-N-acetylmuramic acid kinase, gene anmK (ECIAI39_1415), UniProt B7NTZ2, EC 2.7.1.170
  1,6-anhydro-N-acetyl-beta-muramate + ATP + H2O = N-acetyl-D-muramate 6-phosphate + ADP + H(+) [RHEA:24952]
  Function: Catalyzes the specific phosphorylation of 1,6-anhydro-N-acetylmuramic acid (anhMurNAc) with the simultaneous cleavage of the 1,6-anhydro ring, generating MurNAc-6-P. Is required for the utilization of anhMurNAc either imported from the medium or derived from its own cell wall murein, and thus plays a role in cell wall recycling.
  Evidence for the pathway: by sequence model
Member: N-acetylmuramic acid 6-phosphate etherase, gene murQ (ECIAI39_2573), UniProt B7NPW4, EC 4.2.1.126
  N-acetyl-D-muramate 6-phosphate + H2O = N-acetyl-D-glucosamine 6-phosphate + (R)-lactate [RHEA:26410]
  Evidence for the pathway: by sequence model
